An enzyme

Name of this enzyme: Deleted entry
EC 1.5.3.11
Class: Oxidoreductases > Acting on the CH-NH group of donors > With oxygen as acceptor

Comment
- Deleted entry: polyamine oxidase. Now included with EC 1.5.3.13 (N1-acetylpolyamine oxidase), EC 1.5.3.14 (polyamine oxidase (propane-1,3-diamine-forming)), EC 1.5.3.15 (N8-acetylspermidine oxidase (propane-1,3-diamine-forming)), EC 1.5.3.16 (spermine oxidase) and EC 1.5.3.17 (non-specific polyamine oxidase)

History
- EC 1.5.3.11 created 1992, deleted 2009
